Automatic matches of the figure's words to Homo sapiens gene names (unchecked): USP2, EGFR, CBL, OSM, GGA3

Caption: Subcellular itineraries of paradigmatic substrates of ubiquitin-dependent sorting pathways. (a) Yeast carboxypeptidase Cps1 is biosynthesized as a transmembrane precursor form (pCps1), which is transported from the biosynthetic pathway to endosomes. Ubiquitination in endosomes, mediated by Rsp5, provides a signal for recognition by the ESCRT machinery. Before the inclusion within the ILVs of MVBs, pCps1 is deubiquitinated by Doa4. When the MVBs fuse with the vacuole, the ILVs and their content are delivered to the vacuole lumen. Here, the ILV membranes are degraded by lipases, whereas pCps1 is processed into the mature form (mCps1) by specific proteases. (b) The Na+ channel ENaC is delivered to the apical plasma membrane of epithelial cells where it functions to channel Na+ from the extracellular space into the cells. Residency of ENaC in the apical plasma membrane is controlled by the E3 ubiquitin ligase Nedd4-2, which ubiquitinates ENaC and thereby signals its Epsin-dependent endocytosis from clathrin-coated pits and delivery to an apical early endosome. Deubiquitination by UCH-L3 or USP2-45 favours recycling of ENaC to the plasma membrane via the apical recycling endosome. ENaC molecules that remain ubiquitinated are recognized by the ESCRT machinery and sorted into the MVB pathway for lysosomal degradation. (c) When the epidermal growth factor (EGF) binds to its receptor (EGFR) at the plasma membrane, this induces a conformation change of the receptor that promotes dimerization. This triggers tyrosine phosphorylation, which, in addition to initiating signal cascades, promotes receptor ubiquitination by the E3 ubiquitin ligase Cbl. The activated receptor is endocytosed and delivered to an early endosome. If the ligand dissociates in the early endosome, ubiquitination is no more sustained, and the EGFR becomes deubiquitinated by the DUB AMSH. This promotes recycling to the plasma membrane. If still activated in the endosome, the EGFR remains ubiquitinated and is recognized by GGA3 and the ESCRT machinery. This causes its sorting into ILVs following deubiquitination by the DUB USP8. The receptor and its ligand are degraded when the MVB fuses with a lysosome.
Paper: Molecular Mechanisms of Ubiquitin-Dependent Membrane Traffic. James H. Hurley, et al. Annu Rev Biophys. ;40:119-142. PMC3272705, F1
Pathway figure: Subcellular itineraries of paradigmatic substrates of ubiquitin-dependent sorting pathways
